hypothetical protein (PA3902)

Organism: Pseudomonas aeruginosa PAO1
Location: Periplasmic
General function: negative regulation of catalytic activity